snx7 (ZFIN:ZDB-GENE-040704-77)
GO-CAM causal activity model. Organism: Danio rerio.

Annotated activities:
- snx7 has cysteine-type endopeptidase activity; causally upstream of or within negative regulation of apoptotic process [mutant phenotype: PMID 22213104]
- snx7 acts causally upstream of or within liver development [mutant phenotype: PMID 22213104]